Decrease, androgen receptor activation leads to Altered, Transcription of genes by the androgen receptor
Key event relationship 2124, AOP-Wiki
Upstream event: Decrease, androgen receptor activation
Downstream event: Altered, Transcription of genes by the androgen receptor

Taxa (evidence): mammals (high)
Life stages: During development and at adulthood (high)
Sex: Mixed (high)

Part of:
- 5α-reductase inhibition leading to short anogenital distance (AGD) in male (mammalian) offspring (AOP 305)
- Androgen receptor (AR) antagonism leading to short anogenital distance (AGD) in male (mammalian) offspring (AOP 306)
- Decreased testosterone synthesis leading to short anogenital distance (AGD) in male (mammalian) offspring (AOP 307)
- Androgen receptor (AR) antagonism leading to nipple retention (NR) in male (mammalian) offspring (AOP 344)
- Androgen receptor (AR) antagonism leading to decreased fertility in females (AOP 345)
- Androgen receptor (AR) antagonism leading to hypospadias in male (mammalian) offspring (AOP 477)
- Decreased testosterone synthesis leading to hypospadias in male (mammalian) offspring (AOP 570)
- 5α-reductase inhibition leading to hypospadias in male (mammalian) offspring (AOP 571)
- Decreased testosterone synthesis leading to increased nipple retention (NR) in male (rodent) offspring (AOP 575)
- 5α-reductase inhibition leading to increased nipple retention (NR) in male (rodent) offspring (AOP 576)

Description:
The androgen receptor (AR) is a ligand-dependent nuclear transcription factor that upon activation translocates to the nucleus, dimerizes, and binds androgen response elements (AREs) to modulate transcription of target genes (Lamont and Tindall, 2010, Roy et al. 2001). Decreased activation of the AR affects its transcription factor activity, therefore leading to altered AR-target gene expression. This KER refers to decreased AR activation and altered gene expression occurring in complex systems, such as in vivo and the specific effect on transcription of AR target genes will depend on species, life stage, tissue, cell type etc.

Evidence collection:
The KER is considered canonical knowledge and supporting literature was mainly sourced from key review articles from the open literature.

Biological plausibility:
The biological plausibility for this KER is considered high
The AR is a ligand-activated transcription factor part of the steroid hormone nuclear receptor family. Non-activated AR is found in the cytoplasm as a multiprotein complex with heat-shock proteins, immunophilins and, other chaperones (Roy et al. 2001). Upon activation through ligand binding, the AR dissociates from the protein complex, translocates to the nucleus and homodimerizes. Facilitated by co-regulators, AR can bind to DNA regions containing AREs and initiate transcription of target genes, that thus will be different in e.g. different tissues, life-stages, species etc.
Through mapping of AREs and ChIP sequencing studies, several AR target genes have been identified, mainly studied in prostate cells (Jin, Kim, and Yu 2013). Different co-regulators and ligands lead to altered expression of different sets of genes (Jin et al. 2013; Kanno et al. 2022). Alternative splicing of the AR can lead to different AR variants that also affects which genes are transcribed (Jin et al. 2013).
Apart from this canonical signaling pathway, the AR can suppress gene expression, indirectly regulate miRNA transcription, and have non-genomic effects by rapid activation of second messenger pathways in either presence or absence of a ligand (Jin et al. 2013).

Empirical evidence:
The empirical evidence for this KER is considered high
In humans, altered gene expression profiling in individuals with androgen insensitivity syndrome (AIS) can provide supporting empirical evidence (Holterhus et al. 2003; Peng et al. 2021). In rodent AR knockout (KO) models, gene expression profiling studies and gene-targeted approaches have provided information on differentially expressed genes in several organ systems including male and female reproductive, endocrine, muscular, cardiovascular and nervous systems (Denolet et al. 2006; Fan et al. 2005; Holterhus et al. 2003; Ikeda et al. 2005; Karlsson et al. 2016; MacLean et al. 2008; Rana et al. 2011; Russell et al. 2012; Shiina et al. 2006; Wang et al. 2006; Welsh et al. 2012; Willems et al. 2010; Yu et al. 2008, 2012; Zhang et al. 2006; Zhou et al. 2011).
Exposure to known antiandrogens has been shown to alter transcriptional profiles, for example of neonatal pig ovaries (Knapczyk-Stwora et al. 2019).
Dose concordance has also been observed for instance in zebrafish embryos; a dose of 50 µg/L of the AR antagonist flutamide resulted in 674 differentially expressed genes at 96 h post fertilization whereas 500 µg/L flutamide resulted in 2871 differentially expressed genes (Ayobahan et al., 2023).

Uncertainties and inconsistencies:
AR action has been reported to occur also without ligand binding. However, not much is known about the extent and biological implications of such non-canonical, ligand-independent AR activation (Bennesch and Picard 2015).
It should be noted that the AR‑mediated transcription operates within a broader developmental context, where timing, temporal adaptation, tissue specificity, and local signaling environments, such as cofactor presence and receptor mutations, jointly determine transcriptional outcomes. While such contextual influences are acknowledged, the KER remains focused on effects of decreased AR activation on AR-mediated gene expression.

Known modulating factors:
Modulating Factor (MF) | MF Specification | Effect(s) on the KER | Reference(s)
Age | AR expression in aging male rats | Tissue-specific alterations in AR activity with aging | (Supakar et al. 1993; Wu, Lin, and Gore 2009)
Genotype | Number of CAG repeats in the first exon of AR | Decreased AR activation with increased number of CAGs | (Tut et al. 1997; Chamberlain et al. 1994)

Response-response relationship:
There is not enough data to define a quantitative relationship between AR activation and alteration of AR target gene transcription, and such a relationship will differ between biological systems (species, tissue, cell type, life stage etc).

Time scale:
AR and promoter interactions occur within 15 minutes of ligand binding, RNA polymerase II and coactivator recruitment are proposed to occur transiently with cycles of approximately 90 minutes in LNCaP cells (Kang et al. 2002). RNA polymerase II elongation rates in mammalian cells have been shown to range between 1.3 and 4.3 kb/min (Maiuri et al. 2011). Therefore, depending on the cell type and the half-life of the AR target gene transcripts, changes are to be expected within hours.

Feedback loops:
AR has been hypothesized to auto-regulate its mRNA and protein levels (Mora and Mahesh 1999).

Taxonomic applicability:
This KER is applicable for both sexes, across developmental stages into adulthood, in numerous cells and tissues and across mammalian taxa. It is, however, acknowledged that this KER most likely has a much broader domain of applicability extending to non-mammalian vertebrates. AOP developers are encouraged to add additional relevant knowledge to expand on the applicability to also include other vertebrates.

References:
Ayobahan, S. U., Alvincz, J., Reinwald, H., Strompen, J., Salinas, G., Schäfers, C., et al. (2023). Comprehensive identification of gene expression fingerprints and biomarkers of sexual endocrine disruption in zebrafish embryo. Ecotoxicol. Environ. Saf. 250, 114514. doi:10.1016/J.ECOENV.2023.114514.
Bennesch, Marcela A., and Didier Picard. 2015. “Minireview: Tipping the Balance: Ligand-Independent Activation of Steroid Receptors.” Molecular Endocrinology 29(3):349–63.
Chamberlain, Nancy L., Erika D. Driverand, and Roger L. Miesfeldi. 1994. The Length and Location of CAG Trinucleotide Repeats in the Androgen Receptor N-Terminal Domain Affect Transactivation Function. Vol. 22.
Denolet, Evi, Karel De Gendt, Joke Allemeersch, Kristof Engelen, Kathleen Marchal, Paul Van Hummelen, Karen A. L. Tan, Richard M. Sharpe, Philippa T. K. Saunders, Johannes V. Swinnen, and Guido Verhoeven. 2006. “The Effect of a Sertoli Cell-Selective Knockout of the Androgen Receptor on Testicular Gene Expression in Prepubertal Mice.” Molecular Endocrinology 20(2):321–34. doi: 10.1210/me.2005-0113.
Fan, Wuqiang, Toshihiko Yanase, Masatoshi Nomura, Taijiro Okabe, Kiminobu Goto, Takashi Sato, Hirotaka Kawano, Shigeaki Kato, and Hajime Nawata. 2005. Androgen Receptor Null Male Mice Develop Late-Onset Obesity Caused by Decreased Energy Expenditure and Lipolytic Activity but Show Normal Insulin Sensitivity With High Adiponectin Secretion. Vol. 54.
Holterhus, Paul-Martin, Olaf Hiort, Janos Demeter, Patrick O. Brown, and James D. Brooks. 2003. Differential Gene-Expression Patterns in Genital Fibroblasts of Normal Males and 46,XY Females with Androgen Insensitivity Syndrome: Evidence for Early Programming Involving the Androgen Receptor. Vol. 4.
Ikeda, Yasumasa, Ken Ichi Aihara, Takashi Sato, Masashi Akaike, Masanori Yoshizumi, Yuki Suzaki, Yuki Izawa, Mitsunori Fujimura, Shunji Hashizume, Midori Kato, Shusuke Yagi, Toshiaki Tamaki, Hirotaka Kawano, Takahiro Matsumoto, Hiroyuki Azuma, Shigeaki Kato, and Toshio Matsumoto. 2005. “Androgen Receptor Gene Knockout Male Mice Exhibit Impaired Cardiac Growth and Exacerbation of Angiotensin II-Induced Cardiac Fibrosis.” Journal of Biological Chemistry 280(33):29661–66. doi: 10.1074/jbc.M411694200.
Jin, Hong Jian, Jung Kim, and Jindan Yu. 2013. “Androgen Receptor Genomic Regulation.” Translational Andrology and Urology 2(3):158–77.
Kang, Zhigang, Asta Pirskanen, Olli A. Jänne, and Jorma J. Palvimo. 2002. “Involvement of Proteasome in the Dynamic Assembly of the Androgen Receptor Transcription Complex.” Journal of Biological Chemistry 277(50):48366–71. doi: 10.1074/jbc.M209074200.
Kanno, Yuichiro, Nao Saito, Ryota Saito, Tomohiro Kosuge, Ryota Shizu, Tomofumi Yatsu, Takuomi Hosaka, Kiyomitsu Nemoto, Keisuke Kato, and Kouichi Yoshinari. 2022. “Differential DNA-Binding and Cofactor Recruitment Are Possible Determinants of the Synthetic Steroid YK11-Dependent Gene Expression by Androgen Receptor in Breast Cancer MDA-MB 453 Cells.” Experimental Cell Research 419(2). doi: 10.1016/j.yexcr.2022.113333.
Karlsson, Sara A., Erik Studer, Petronella Kettunen, and Lars Westberg. 2016. “Neural Androgen Receptors Modulate Gene Expression and Social Recognition but Not Social Investigation.” Frontiers in Behavioral Neuroscience 10(MAR). doi: 10.3389/fnbeh.2016.00041.
Knapczyk-Stwora, Katarzyna, Anna Nynca, Renata E. Ciereszko, Lukasz Paukszto, Jan P. Jastrzebski, Elzbieta Czaja, Patrycja Witek, Marek Koziorowski, and Maria Slomczynska. 2019. “Flutamide-Induced Alterations in Transcriptional Profiling of Neonatal Porcine Ovaries.” Journal of Animal Science and Biotechnology 10(1):1–15. doi: 10.1186/s40104-019-0340-y.
Lamont, K. R., and Tindall, D. J. (2010). Androgen Regulation of Gene Expression. Adv. Cancer Res. 107, 137–162. doi:10.1016/S0065-230X(10)07005-3.
MacLean, Helen E., W. S. Maria Chiu, Amanda J. Notini, Anna-Maree Axell, Rachel A. Davey, Julie F. McManus, Cathy Ma, David R. Plant, Gordon S. Lynch, and Jeffrey D. Zajac. 2008. “ Impaired Skeletal Muscle Development and Function in Male, but Not Female, Genomic Androgen Receptor Knockout Mice .” The FASEB Journal 22(8):2676–89. doi: 10.1096/fj.08-105726.
Maiuri, Paolo, Anna Knezevich, Alex De Marco, Davide Mazza, Anna Kula, Jim G. McNally, and Alessandro Marcello. 2011. “Fast Transcription Rates of RNA Polymerase II in Human Cells.” EMBO Reports 12(12):1280–85. doi: 10.1038/embor.2011.196.
Mora, Gloria R., and Virendra B. Mahesh. 1999. Autoregulation of the Androgen Receptor at the Translational Level: Testosterone Induces Accumulation of Androgen Receptor MRNA in the Rat Ventral Prostate Polyribosomes.
Peng, Yajie, Hui Zhu, Bing Han, Yue Xu, Xuemeng Liu, Huaidong Song, and Jie Qiao. 2021. “Identification of Potential Genes in Pathogenesis and Diagnostic Value Analysis of Partial Androgen Insensitivity Syndrome Using Bioinformatics Analysis.” Frontiers in Endocrinology 12. doi: 10.3389/fendo.2021.731107.
Rana, Kesha, Barbara C. Fam, Michele V Clarke, Tammy P. S. Pang, Jeffrey D. Zajac, and Helen E. Maclean. 2011. “Increased Adiposity in DNA Binding-Dependent Androgen Receptor Knockout Male Mice Associated with Decreased Voluntary Activity and Not Insulin Resistance.” Am J Physiol Endocrinol Me-Tab 301:767–78. doi: 10.1152/ajpendo.00584.2010.-In.
Roy, Arun K., Rakesh K. Tyagi, Chung S. Song, Yan Lavrovsky, Soon C. Ahn, Tae Sung Oh, and Bandana Chatterjee. 2001. “Androgen Receptor: Structural Domains and Functional Dynamics after Ligand-Receptor Interaction.” Pp. 44–57 in Annals of the New York Academy of Sciences. Vol. 949. New York Academy of Sciences.
Russell, Patricia K., Michele V. Clarke, Jarrod P. Skinner, Tammy P. S. Pang, Jeffrey D. Zajac, and Rachel A. Davey. 2012. “Identification of Gene Pathways Altered by Deletion of the Androgen Receptor Specifically in Mineralizing Osteoblasts and Osteocytes in Mice.” Journal of Molecular Endocrinology 49(1):1–10. doi: 10.1530/JME-12-0014.
Shiina, Hiroko, Takahiro Matsumoto, Takashi Sato, Katsuhide Igarashi, Junko Miyamoto, Sayuri Takemasa, Matomo Sakari, Ichiro Takada, Takashi Nakamura, Daniel Metzger, Pierre Chambon, Jun Kanno, Hiroyuki Yoshikawa, and Shigeaki Kato. 2006. Premature Ovarian Failure in Androgen Receptor-Deficient Mice. Vol. 103.
Supakar, P. C., C. S. Song, M. H. Jung, M. A. Slomczynska, J. M. Kim, R. L. Vellanoweth, B. Chatterjee, and A. K. Roy. 1993. “A Novel Regulatory Element Associated with Age-Dependent Expression of the Rat Androgen Receptor Gene.” Journal of Biological Chemistry 268(35):26400–408. doi: 10.1016/s0021-9258(19)74328-2.
Tut, Thein G., Farid J. Ghadessy, M. A. Trifiro, L. Pinsky, and E. L. Yong. 1997. Long Polyglutamine Tracts in the Androgen Receptor Are Associated with Reduced Trans-Activation, Impaired Sperm Production, and Male Infertility*. Vol. 82.
Wang, Ruey Sheng, Shuyuan Yeh, Lu Min Chen, Hung Yun Lin, Caixia Zhang, Jing Ni, Cheng Chia Wu, P. Anthony Di Sant’Agnese, Karen L. DeMesy-Bentley, Chii Ruey Tzeng, and Chawnshang Chang. 2006. “Androgen Receptor in Sertoli Cell Is Essential for Germ Cell Nursery and Junctional Complex Formation in Mouse Testes.” Endocrinology 147(12):5624–33. doi: 10.1210/en.2006-0138.
Welsh, M., L. Moffat, K. Belling, L. R. de França, T. M. Segatelli, P. T. K. Saunders, R. M. Sharpe, and L. B. Smith. 2012. “Androgen Receptor Signalling in Peritubular Myoid Cells Is Essential for Normal Differentiation and Function of Adult Leydig Cells.” International Journal of Andrology 35(1):25–40. doi: 10.1111/j.1365-2605.2011.01150.x.
Willems, Ariane, Sergio R. Batlouni, Arantza Esnal, Johannes V. Swinnen, Philippa T. K. Saunders, Richard M. Sharpe, Luiz R. França, Karel de Gendt, and Guido Verhoeven. 2010. “Selective Ablation of the Androgen Receptor in Mouse Sertoli Cells Affects Sertoli Cell Maturation, Barrier Formation and Cytoskeletal Development.” PLoS ONE 5(11). doi: 10.1371/journal.pone.0014168.
Wu, D. I., Grace Lin, and Andrea C. Gore. 2009. “Age-Related Changes in Hypothalamic Androgen Receptor and Estrogen Receptor in Male Rats.” The Journal of Comparative Neurology 512:688–701. doi: 10.1002/cne.21925.
Yu, I. Chen, Hung Yun Lin, Ning Chun Liu, Ruey Shen Wang, Janet D. Sparks, Shuyuan Yeh, and Chawnshang Chang. 2008. “Hyperleptinemia without Obesity in Male Mice Lacking Androgen Receptor in Adipose Tissue.” Endocrinology 149(5):2361–68. doi: 10.1210/en.2007-0516.
Yu, Shengqiang, Chiuan Ren Yeh, Yuanjie Niu, Hong Chiang Chang, Yu Chieh Tsai, Harold L. Moses, Chih Rong Shyr, Chawnshang Chang, and Shuyuan Yeh. 2012. “Altered Prostate Epithelial Development in Mice Lacking the Androgen Receptor in Stromal Fibroblasts.” Prostate 72(4):437–49. doi: 10.1002/pros.21445.
Zhang, Caixia, Shuyuan Yeh, Yen-Ta Chen, Cheng-Chia Wu, Kuang-Hsiang Chuang, Hung-Yun Lin, Ruey-Sheng Wang, Yu-Jia Chang, Chamindrani Mendis-Handagama, Liquan Hu, Henry Lardy, Chawnshang Chang, and † † George. 2006. Oligozoospermia with Normal Fertility in Male Mice Lacking the Androgen Receptor in Testis Peritubular Myoid Cells.
Zhou, Wei, Gensheng Wang, Christopher L. Small, Zhilin Liu, Connie C. Weng, Lizhong Yang, Michael D. Griswold, and Marvin L. Meistrich. 2011. “Erratum: Gene Expression Alterations by Conditional Knockout of Androgen Receptor in Adult Sertoli Cells of Utp14bjsd/Jsd (Jsd) Mice (Biology of Reproduction (2010) 83, (759-766) DOI: 10.1095/Biolreprod.110.085472).” Biology of Reproduction 84(2):400–408.